The roles of LIN-29 and its target genes in the hypodermis and intestine
New Roles for the Heterochronic Transcription Factor LIN-29 in Cuticle Maintenance and Lipid Metabolism at the Larval-to-Adult Transition in Caenorhabditis elegans. Patricia Abete-Luzi, et al. Genetics. 2020 Mar;214(3):669-690. PMC7054012, F10

Model of the roles of LIN-29 and its target genes in the hypodermis and intestine. In the hypodermis, lin-29 expression is regulated by the heterochronic pathway (HPC) acting through let-7 and lin-41. LIN-29 activates expression of many L4 and adult specific cuticle collagen (col) genes which contribute to the adult cuticle. Cuticle damage in the adult [e.g., in bli-1(RNAi) animals] signals through let-7 to increase expression of lin-29 and col genes. Dashed lines indicate that a mechanism is not yet known. Hypodermal LIN-29 also activates expression of signaling genes (grd-11 and grl-14 are shown as examples), which act to reduce expression of genes involved in fat metabolism in the intestine.

Candidate Caenorhabditis elegans genes, from OCR of the figure and alias matching: lin-29, let-7, lin-41, grl-14, grd-11
